Organism: Homo sapiens

## Transport
Hydrogen: Mitochondrion => Cytoplasm (Active); transporter in Mitochondrion

## Function
This is a component of the ubiquinol-cytochrome c reductase complex (complex III or cytochrome b-c1 complex), which is part of the mitochondrial respiratory chain.

Enzyme or complex: Cytochrome b-c1 complex subunit 10 (UQCR11, UniProt O14957)